Regulated operon: yhaZ
Organism: Bacillus subtilis 168
Source: DBTBS 4.1

Genes
Genes Synonyms Direction Genome position Function COG ID
yhaZ
- 1055143..1056216 COG4335L

Operon evidence: Genome analysis; downstream gene is on the opposite strand
Reference: Au N, et al. (2005)

Promoters

Binding factor Regulation Location Absolute position Binding seq.(cis-element) Experimental evidence
LexA Negative ND 1056250..1056273 GATCCAGAACGTACATTCCCATAC Au N, et al. (2005): GS AR DB

Terminator

Terminator sequence Absolute position Position from stop codon Free energy [kcal/mol] Downstream of
TGCTGAGTGAATAAAAAATCCCTTCTTATCCAAGAAGGGATTTTGCTTATTAGCC
                  >>>>>>>>>    <<<<<<<<<
1055109..1055130
13..34
-14.7
yhaZ
